An enzyme class
Reactions measured:
- Phosphate + Hexadecanoyl-[acp] <-> Holo-[acyl-carrier protein] + Palmitoylphosphate

EC 2.3.1.274, Phosphate acyltransferase (SABIO-RK enzyme)
Other names: Acyl-[acyl-carrier-protein]--phosphate acyltransferase; Acyl-ACP phosphotransacylase; Phosphate-acyl-ACP acyltransferase
Class: Transferases > Acyltransferases > Acyltransferases